CaRNAs and epigenetic modifications in plants
RNA modifications and epigenetic regulation in plants. Xinran Zhang, et al. aBIOTECH. 2026 Jun;7(2). PMC12973404, F2

CaRNAs and epigenetic modifications in plants. A In the RdDM pathway, caRNAs transcribed by Pol V serve as scaffolds for AGO–siRNA complexes, guiding DRM2-mediated de novo DNA methylation and transcriptional silencing. B Multiple lncRNAs regulate the chromatin state at the FLC locus: COLDWRAP and COLDAIR facilitate PRC2 recruitment and H3K27me3 deposition, while COOLAIR modulates transcription through antisense-mediated and altered RNA structure. C The lncRNA APOLO regulates chromatin conformation and coordinates multiple epigenetic pathways during auxin signaling. APOLO modulates chromatin loop dynamics and forms R-loops, thereby influencing the deposition or removal of key chromatin marks, including H3K27me3, H3K9ac, and DNA methylation. At the YUCCA2 locus, APOLO-associated R-loops enable VIM1-dependent RdDM recruitment, reinforcing transcriptional repression. While only a few examples are known, accumulating evidence suggests that caRNAs widely interface with chromatin modifiers to shape transcriptional programs that regulate plant development and stress adaptation. Figure was created with BioRender.com

Automatic matches of the figure's words to Homo sapiens gene names (unchecked): RDM1, AGO4
